EC 1.19.6.1: nitrogenase (flavodoxin) (BRENDA)
Reaction: 4 reduced flavodoxin + N2 + 16 ATP + 16 H2O = 4 oxidized flavodoxin + H2 + 2 NH3 + 16 ADP + 16 phosphate
Class: Oxidoreductases > Acting on reduced flavodoxin as donor > With dinitrogen as acceptor
Synonyms: FldA, NifF, nitrogenase
KEGG pathways: Microbial metabolism in diverse environments; Nitrogen metabolism
MetaCyc pathways: nitrogen fixation I (ferredoxin); nitrogen fixation II (flavodoxin)
BRENDA pathways: nitrate assimilation

Protein:
- Klebsiella pneumoniae, Azotobacter chroococcum, Azotobacter vinelandii, Methanococcus maripaludis, Azotobacter vinelandii DJ995, Rhodobacter capsulatus [Yoch 1974, Peelen 1996, Kavanagh 1992, Lowery 2006, Dodsworth 2007, Barney 2007, Guan 2007, Dos Santos 2007, Perez-Dorado 2013, Pence 2017, Segal 2017]
- Japanese trefoil; Lotus japonicus [Kato 2010]
- OP; Azotobacter vinelandii OP [Bennett 1988]
- cv. Aragon R-1; Medicago sativa [Redondo 2012]
- nif gene-specific flavodoxin; Klebsiella pneumoniae, Rhodobacter capsulatus [Haaker 1987, Shah 1983, Yakunin 1993]
- nif-specific flavodoxin; OP; Azotobacter vinelandii [Bennett 1988]

Reaction and mechanism:
- 4 reduced flavodoxin + 2 H+ + N2 + 16 ATP + 16 H2O = 4 oxidized flavodoxin + 2 NH4+ + H2 + 16 ADP + 16 phosphate (reaction mechanism, overview); Methanococcus maripaludis [Dodsworth 2007]
- 4 reduced flavodoxin + 2 H+ + N2 + 16 ATP + 16 H2O = 4 oxidized flavodoxin + 2 NH4+ + H2 + 16 ADP + 16 phosphate (residues Asn11, Ser68, and Asn72 of the flavodoxin are involved in complex formation between the flavodoxin and the Fe protein of the enzyme, influenced by MgADP-); Azotobacter chroococcum [Peelen 1996]

Natural substrates and products:
- both nifI1 and nifI2 are required for regulation in vivo; Methanococcus maripaludis [Dodsworth 2007]
- nitrogenase catalyzes the biological reduction of N2 to ammonia as well as the two-electron reduction of the nonphysiological alkyne substrate, alkyne substrate interaction within the nitrogenase MoFe protein, overview, the addition of neither 2-butyne-1-ol nor 2-butyne-1,4-diol to the growth medium has any effect on the capacity of wild-type Azotobacter vinelandii to sustain diazotrophic growth; Azotobacter vinelandii, Azotobacter vinelandii DJ995 [Dos Santos 2007]
- 6 reduced flavodoxin + N2 + 6 H2O + 6 ATP -> 6 oxidized flavodoxin + 2 NH3 + 6 H+ + 6 ADP + 6 phosphate; Klebsiella pneumoniae, Azotobacter vinelandii, Azotobacter vinelandii OP, Methanococcus maripaludis [Shah 1983, Bennett 1988, Dodsworth 2007, Guan 2007]
- 6 reduced flavodoxin + N2 + 6 H2O + 6 ATP -> 6 oxidized flavodoxin + 2 NH3 + 6 H+ + 6 ADP + 6 phosphate (anaerobic conditions are required by the enzyme); Klebsiella pneumoniae [Haaker 1987, Yoch 1974, Kavanagh 1992]
- 6 reduced flavodoxin + N2 + 6 H2O + 6 ATP -> 6 oxidized flavodoxin + 2 NH3 + 6 H+ + 6 ADP + 6 phosphate (ferredoxin is the immediate electron carrier to nitrogenase in all nitrogen-fixing organisms with the exception of Klebsiella pneumoniae, and possibly Azotobacter species, where only flavodoxin, not ferredoxin is effective in coupling electron flow to nitrogenase); Klebsiella pneumoniae [Haaker 1987]
- reduced ferredoxin + H+ + N2 + ATP -> oxidized ferredoxin + H2 + NH3 + ADP + phosphate; Azotobacter vinelandii, Azotobacter vinelandii DJ995 [Barney 2007]
- reduced flavodoxin + N2 + ATP + H2O -> oxidized flavodoxin + H2 + NH3 + ADP + phosphate; Azotobacter vinelandii [Pence 2017]
- reduced flavodoxin II + N2 + ATP + H2O -> oxidized flavodoxin II + H2 + NH3 + ADP + phosphate; Azotobacter vinelandii [Segal 2017]

Substrates and products:
- diazene is a substrate for the wild-type nitrogenase and is reduced to NH3, hydrazine in reduced in absence of H2. Diazene joins the normal N2-reduction pathway, and diazene- and hydrazine-trapped turnover states represent the same intermediate in the normal reduction of N2 by nitrogenase, implications for the N2 reductionmechanism, overview; Azotobacter vinelandii, Azotobacter vinelandii DJ995 [Barney 2007]
- see EC 1.18.6.1, from the literature for the enzymes EC 1.19.6.1 and EC 1.18.6.1 it is not obvious whether they are in fact to different enzymes; Klebsiella pneumoniae [Haaker 1987]
- sodium dithionite and reduced methyl viologen can in vitro reduce the flavodoxin and the enzyme directly; Klebsiella pneumoniae [Yoch 1974]
- substrate specificity of wild-type and mutant enzymes, reduction reactions using acetylene, propyne, 1-butyne, 2-butyne, propargyl alcohol, 2-butyne-1-ol, and 2-butyne-1,4-diol as substrates, overview; Azotobacter vinelandii, Azotobacter vinelandii DJ995 [Dos Santos 2007]
- the enzyme performs acetylene reduction; Methanococcus maripaludis [Dodsworth 2007]
- 6 reduced flavodoxin + N2 + 6 H2O + 6 ATP -> 6 oxidized flavodoxin + 2 NH3 + 6 H+ + 6 ADP + 6 phosphate; Klebsiella pneumoniae, Azotobacter chroococcum [Yoch 1974, Peelen 1996, Kavanagh 1992]
- 6 reduced flavodoxin + N2 + 6 H2O + 6 ATP -> 6 oxidized flavodoxin + 2 NH3 + 6 H+ + 6 ADP + 6 phosphate (analysis of active sites for N2 and H+ reduction on FeMo-cofactor of nitrogenase); Azotobacter vinelandii [Guan 2007]
- 6 reduced flavodoxin + N2 + 6 H2O + 6 ATP -> 6 oxidized flavodoxin + 2 NH3 + 6 H+ + 6 ADP + 6 phosphate (flavodoxin is encoded by nifF gene, pyruvate:flavodoxin oxidoreductase by nifJ gene); Klebsiella pneumoniae, Azotobacter vinelandii, Azotobacter vinelandii OP, Rhodobacter capsulatus [Haaker 1987, Shah 1983, Bennett 1988, Yakunin 1993]
- 6 reduced flavodoxin + N2 + 6 H2O + 6 ATP -> 6 oxidized flavodoxin + 2 NH3 + 6 H+ + 6 ADP + 6 phosphate (flavodoxin is not essential but required for maximum in vivo nitrogenase activity); Azotobacter vinelandii, Azotobacter vinelandii OP [Bennett 1988]
- 6 reduced flavodoxin + N2 + 6 H2O + 6 ATP -> 6 oxidized flavodoxin + 2 NH3 + 6 H+ + 6 ADP + 6 phosphate (flavodoxin reduces the Fe protein of the enzyme); Klebsiella pneumoniae, Azotobacter vinelandii, Azotobacter vinelandii OP [Haaker 1987, Bennett 1988]
- 6 reduced flavodoxin + N2 + 6 H2O + 6 ATP -> 6 oxidized flavodoxin + 2 NH3 + 6 H+ + 6 ADP + 6 phosphate (highly specific for flavodoxin as electron donor); Klebsiella pneumoniae [Shah 1983]
- 6 reduced flavodoxin + N2 + 6 H2O + 6 ATP -> 6 oxidized flavodoxin + 2 NH3 + 6 H+ + 6 ADP + 6 phosphate (slow enzyme); Klebsiella pneumoniae [Haaker 1987]
- dithionite + H+ + N2 + ATP -> ?; Klebsiella pneumoniae [Yoch 1974, Kavanagh 1992]
- N2H2 + H+ -> NH3 (diazene is a substrate for the wild-type nitrogenase and is reduced to NH3, cofactor binding structure and kinetic mechanism, overview); Azotobacter vinelandii, Azotobacter vinelandii DJ995 [Barney 2007]
- reduced ferredoxin + H+ + N2 + ATP -> oxidized ferredoxin + H2 + NH3 + ADP + phosphate (nitrogenase catalyzes the sequential addition of six electrons and six protons to a N2 that is bound to the active site metal cluster FeMo-cofactor, yielding two ammonia molecules); Azotobacter vinelandii, Azotobacter vinelandii DJ995 [Barney 2007]
- reduced flavodoxin + H+ + acetylene + ATP -> oxidized flavodoxin + ethylene + ADP + phosphate; Lotus japonicus [Kato 2010]

Cofactors:
- ATP; Methanococcus maripaludis, Azotobacter vinelandii, Lotus japonicus [Dodsworth 2007, Guan 2007, Dos Santos 2007, Kato 2010, Pence 2017]
- ATP (the Fe protein contains a single [4Fe-4S] cluster plus two MgATP binding sites); Azotobacter vinelandii [Barney 2007]
- FeMo cofactor; Methanococcus maripaludis [Dodsworth 2007]
- FeMo cofactor (structure, overview, a complex metallo-organic species called FeMo-cofactor provides the site of substrate reduction within the MoFe protein); Azotobacter vinelandii [Dos Santos 2007]
- FeMo cofactor (the active site metal cluster FeMo-cofactor); Azotobacter vinelandii [Barney 2007]
- FeMo protein (a complex metallo-organic species called FeMo-cofactor provides the site of substrate reduction within the MoFe protein, Fe6 within FeMo-cofactor provides the unique site for alkyne substrate binding and has van der Waals contact with the side chains of alpha-Val70l and alpha-Gln191, overview); Azotobacter vinelandii [Dos Santos 2007]
- flavodoxin; Azotobacter vinelandii [Guan 2007]
- MoFe protein (two parallel electron channels may exist between the [8Fe-7S] cluster and FeMo-cofactor); Azotobacter vinelandii [Guan 2007]

Metals and ions:
- Fe2+ (as part of the Fe protein in the MoFe protein, [4Fe-4S] clusters); Methanococcus maripaludis [Dodsworth 2007]
- Fe2+ (as part of the Fe protein in the MoFe protein, [8Fe-7S] clusters); Azotobacter vinelandii [Guan 2007]
- Fe2+ (in [Fe-S] clusters); Azotobacter vinelandii [Dos Santos 2007]
- Fe2+ (in the the active site metal cluster FeMo-cofactor, the Fe protein contains a single [4Fe-4S] cluster plus two MgATP binding sites); Azotobacter vinelandii [Barney 2007]
- Iron (enzyme contains an [Fe4S4] cluster that is in vivo reduced to the all-ferrous oxidation state[Fe4S4]0 and to a spin state S = 0 by flavodoxin hydroquinone); Azotobacter vinelandii [Lowery 2006]
- Mg2+; Azotobacter vinelandii [Dos Santos 2007]
- Mg2+ (required for ATP hydrolysis); Klebsiella pneumoniae [Haaker 1987, Kavanagh 1992]
- Mg2+ (the Fe protein contains a single [4Fe-4S] cluster plus two MgATP binding sites); Azotobacter vinelandii [Barney 2007]
- Mg2+ (used in assay conditions as MgATP); Azotobacter vinelandii [Pence 2017]
- Molybdenum (in the the active site metal cluster FeMo-cofactor); Azotobacter vinelandii [Barney 2007]

Inhibitors (-):
- diazene (inhibits proton reduction); Azotobacter vinelandii [Barney 2007]
- H2 (inhibits both N2 and diazene reduction); Azotobacter vinelandii [Barney 2007]
- NIFI1,2 (a regulatory protein, inhibits nitrogenase by competing with Fe protein for binding to the MoFe protein, NifI1,2 inhibits ATP- and MoFe protein-dependent oxidation of the Fe protein, and NIFI1,2 binding prevents association of the two nitrogenase components, the inhibition is relieved by 2-oxoglutarate. NIFI1,2 is unable to bind to an AlF4- stabilized Fe protein:MoFe protein complex. Both nifI1 and nifI2 are required for regulation in vivo); Methanococcus maripaludis [Dodsworth 2007]
- nitrate (2-(4-carboxyphenyl)-4,4,5,5-tetramethylimidazoline-1-oxyl-3-oxide suppresses the inhibition by nitrate); Lotus japonicus [Kato 2010]
- O2 (complete reversible inhibition, reversibility decreases by increasing the time of exposure to O2); Klebsiella pneumoniae [Kavanagh 1992]
- sodium nitroprusside (inhibits acetylene-reduction activity of nitrogenase by 1 mM); Lotus japonicus [Kato 2010]

KM:
- steady-state turnover analysis with diazene and hydrazine bound to the FeMo cofactor, overview; Azotobacter vinelandii [Barney 2007]

Specific activity:
- H+ and N2 reduction activities of wild-type and mutant Azotobacter vinelandii strains under 100% N2, overview; Azotobacter vinelandii [Guan 2007]
- coupled assay with pyruvate:flavodoxin oxidoreductase; Klebsiella pneumoniae [Shah 1983]
- 0.027 µmol/min/mg (reductant dithionite); Klebsiella pneumoniae [Kavanagh 1992]

Source tissue:
- root nodule; Lotus japonicus [Kato 2010]

Variants:
- construction of Qalpha191K, Halpha195Q, nifValpha, Qalpha191K/nifValpha and Halpha195Q/nifValpha mutants and determination of their substrate specificity, the mutant strains all show reduced electron transfer, overview; Azotobacter vinelandii [Guan 2007]
- construction of mutant Azotobacter vinelandii strains DJ1242, DJ1313, and DJ1495, the mutant show loss of the ability to grow under nitrogen fixing conditions, phenotypes, overview; Azotobacter vinelandii [Dos Santos 2007]
- alphaH195Q (site-directed mutagenesis, the mutant shows an altered electron transfer substrate specificity compared to the wild-type enzyme,overview); Azotobacter vinelandii [Guan 2007]
- alphaQ191K (site-directed mutagenesis, the mutant shows reduced electron transfer activity compared to the wild-type enzyme, it reduces only H+, not N2, overview); Azotobacter vinelandii [Guan 2007]
- Q191A/V70A (site-directed mutagenesis, the double mutation does result in significant reduction of 2-butyne, with the exclusive product being 2-cis-butene); Azotobacter vinelandii [Dos Santos 2007]
- V70A (site-directed mutagenesis, substitution of alpha-70Val by alanine results in an increased capacity for the reduction of the larger alkyne propyne); Azotobacter vinelandii [Dos Santos 2007]
- V70G (site-directed mutagenesis, the mutant MoFe protein variant shows an increased capacity for reduction of the terminal alkyne, 1-butyne, but no detectable reduction of the internal alkyne 2-butyne); Azotobacter vinelandii [Dos Santos 2007]
- V70I (site-directed mutagenesis, substitution by isoleucine at this position nearly eliminates the capacity for the reduction of acetylene); Azotobacter vinelandii [Dos Santos 2007]

Subunits:
- the Mo-based nitrogenase is composed of two component proteins called the Fe protein and the MoFe protein; Azotobacter vinelandii [Barney 2007]
- homodimer (2 * 32000, SDS-PAGE); Azotobacter vinelandii [Pence 2017]

pH optimum:
- 7.2 (assay at); Azotobacter vinelandii [Barney 2007]
- 7.5 (assay at, acetylene reduction); Methanococcus maripaludis [Dodsworth 2007]

Temperature optimum:
- 30 °C (assay at); Azotobacter vinelandii [Barney 2007]

Oxidation stability:
- complete reversible inhibition by O2, reversibility decreases by increasing the time of exposure to O2, after 20 min 60% reversibility of the inhibition remains; Klebsiella pneumoniae [Kavanagh 1992]

Crystal structure:
- to 2.17 A resolution. The structure displays typical structural motifs shared by other nitrogen-fixaion flavodoxins, a leucine at the re face of the isoalloxazine, an eight-residue insertion at the C-terminus of the 50s loop and a remarkable difference in the electrostatic potential surface with respect to non-nitrogenfixation flavodoxins; Rhodobacter capsulatus [Perez-Dorado 2013]

Cloning:
- expression in Escherichia coli; Rhodobacter capsulatus [Perez-Dorado 2013]
- gene nifD, expression of wild-type and mutant enzymes; Azotobacter vinelandii [Guan 2007]

Purification:
- partial; Klebsiella pneumoniae [Yoch 1974]

Application:
- agriculture (nitrogenase activity decline due to salinity stress is significantly lower and delayed in plants nodulated by flavodoxin-expressing bacteria than after nodulation by wild-type bacteria. After 3 days of stress, this decrease is approximately 60% for nodules elicited by wild-type bacteria and only 40% for flavodoxin-expressing nodules. Overexpression of flavodoxin in bacteroids has a protective effect on the function and structure of alfalfa nodules subjected to salinity stress conditions); Medicago sativa [Redondo 2012]

Names used:
- FeP; Azotobacter vinelandii [Pence 2017]
- FldA; Rhodobacter capsulatus [Perez-Dorado 2013]
- NifF; Rhodobacter capsulatus [Perez-Dorado 2013]
- nitrogenase; Azotobacter vinelandii [Barney 2007]
- nitrogenase Fe protein; Azotobacter vinelandii [Pence 2017]
- nitrogenase Fe-protein; Azotobacter vinelandii [Segal 2017]

References:
[Haaker 1987] Haaker, H.; Klugkist, J. The bioenergetics of electron transport to nitrogenase (1987), FEMS Microbiol. Rev., 46, 57-71.
[Yoch 1974] Yoch, D.C. Electron transport carriers involved in nitrogen fixation by the coliform, Klebsiella pneumoniae (1974), J. Gen. Microbiol., 83, 153-164.
[Shah 1983] Shah, V.K.; Stacey, G.; Brill, W.J. Electron transport to nitrogenase. Purification and characterization of pyruvate:flavodoxin oxidoreductase. The nifJ gene product (1983), J. Biol. Chem., 258, 12064-12068.
[Bennett 1988] Bennett, L.T.; Jacobson, M.R.; Dean, D.R. Isolation, sequencing, and mutagenesis of the nifF gene encoding flavodoxin from Azotobacter vinelandii (1988), J. Biol. Chem., 263, 1364-1369.
[Peelen 1996] Peelen, S.; Wijmenga, S.; Erbel, P.J.; Robson, R.L.; Eady, R.R.; Vervoort, J. Possible role of a short extra loop of the long-chain flavodoxin from Azotobacter chroococcum in electron transfer to nitrogenase: complete 1H, 15N and 13C backbone assignments and secondary solution structure of the flavodoxin (1996), J. Biomol. NMR, 7, 315-330.
[Kavanagh 1992] Kavanagh, E.P.; Hill, S. Oxygen inhibition of nitrogenase activity in Klebsiella pneumoniae (1992), J. Gen. Microbiol., 139, 1307-1314.
[Yakunin 1993] Yakunin, A.F.; Gennaro, G.; Hallenbeck, P.C. Purification and properties of a nif-specific flavodoxin from the photosynthetic bacterium Rhodobacter capsulatus (1993), J. Bacteriol., 175, 6775-6780.
[Lowery 2006] Lowery, T.J.; Wilson, P.E.; Zhang, B.; Bunker, J.; Harrison, R.G.; Nyborg, A.C.; Thiriot, D.; Watt, G.D. Flavodoxin hydroquinone reduces Azotobacter vinelandii Fe protein to the all-ferrous redox state with a S = 0 spin state (2006), Proc. Natl. Acad. Sci. USA, 103, 17131-17136.
[Dodsworth 2007] Dodsworth, J.A.; Leigh, J.A. NIFI1,2 inhibits nitrogenase by competing with Fe protein for binding to the MoFe protein (2007), Biochem. Biophys. Res. Commun., 364, 378-382.
[Barney 2007] Barney, B.M.; McClead, J.; Lukoyanov, D.; Laryukhin, M.; Yang, T.C.; Dean, D.R.; Hoffman, B.M.; Seefeldt, L.C. Diazene (HN=NH) is a substrate for nitrogenase: insights into the pathway of N2 reduction (2007), Biochemistry, 46, 6784-6794.
[Guan 2007] Guan, F.; Zhao, D.; Pan, M.; Jiang, W.; Li, J. Analysis of active sites for N2 and H+ reduction on FeMo-cofactor of nitrogenase (2007), Chin. Sci. Bull., 52, 2088-2094.
[Dos Santos 2007] Dos Santos, P.C.; Mayer, S.M.; Barney, B.M.; Seefeldt, L.C.; Dean, D.R. Alkyne substrate interaction within the nitrogenase MoFe protein (2007), J. Inorg. Biochem., 101, 1642-1648.
[Kato 2010] Kato, K.; Kanahama, K.; Kanayama, Y. Involvement of nitric oxide in the inhibition of nitrogenase activity by nitrate in Lotus root nodules (2010), J. Plant Physiol., 167, 238-241.
[Perez-Dorado 2013] Perez-Dorado, I.; Bortolotti, A.; Cortez, N.; Hermoso, J.A. Structural and phylogenetic analysis of Rhodobacter capsulatus NifF: uncovering general features of nitrogen-fixation (nif)-flavodoxins (2013), Int. J. Mol. Sci., 14, 1152-1163.
[Redondo 2012] Redondo, F.J.; Coba de la Pena, T.; Lucas, M.M.; Pueyo, J.J. Alfalfa nodules elicited by a flavodoxin-overexpressing Ensifer meliloti strain display nitrogen-fixing activity with enhanced tolerance to salinity stress (2012), Planta, 236, 1687-1700.
[Pence 2017] Pence, N.; Tokmina-Lukaszewska, M.; Yang, Z.Y.; Ledbetter, R.N.; Seefeldt, L.C.; Bothner, B.; Peters, J.W. Unraveling the interactions of the physiological reductant flavodoxin with the different conformations of the Fe protein in the nitrogenase cycle (2017), J. Biol. Chem., 292, 15661-15669 .
[Segal 2017] Segal, H.M.; Spatzal, T.; Hill, M.G.; Udit, A.K.; Rees, D.C. Electrochemical and structural characterization of Azotobacter vinelandii flavodoxin II (2017), Protein Sci., 26, 1984-1993 .